Target: nerve growth factor receptor
Class: catalytic receptor
Family: Tumour necrosis factor (TNF) receptor family
Genes: human NGFR; mouse Ngfr; rat Ngfr

Ligands:
1. Endogenous: NGF [NGF] (non-selective; pIC50 6.0; human; PMID 22227462)
2. Endogenous: BDNF [BDNF] (non-selective; human)
3. Endogenous: neurotrophin-3 [NTF3] (non-selective; human)
4. Endogenous: neurotrophin-4 [NTF4] (non-selective; human)
5. LM11A-31 (binding; human; PMID 16707781)

Rank order of potency: TRAF2, TRAF4, TRAF6 (Human)